Dieldrin
Micropterus salmoides, Comparative Toxicogenomics Database, MeSH D004026

Dieldrin results in increased expression of mRNA:
- ACOT11, ACSF2, ACSL5, ACTR5, ADAT3, ADSL, AIFM1, ALKBH8, AR, ARHGEF5, ARMC1, ARMC7, ARSB, ASB16, B4GALNT3, BAG2, BIRC2, BIRC6, C1QBP, C1S, C8B, CCDC115, CCDC6, CCNB1, CDCA8, CDKN3, CEP120, CEP70, CETN2, CFH, CFI, CHAF1B, CHIA, CIDEC, CLDN7, COASY, COG1, COL8A1, COMMD5, COX20, CREB1, DCK, DDX27, DDX4, DDX54, DNAL1, DNTTIP1, EEF1E1, EIF4E3, ELP3, ERC2, FAF2, FAM193A, FAM49A, FBXO47, FBXO5, FES, FETUB, FGB, FGD1, FKBP6, FOXR1, GALK1, GFER, GNL3, GOLM2, GPATCH1, GPATCH3, GRSF1, GTF2F1, GTF3C4, HARBI1, HAUS8, HOXD9, HSD17B12, HSP70, HTRA3, IARS2, INS, IQGAP1, ISG20, JAG1, KIAA1109, KIF20A, KLF10, LDHD, LMO1, LPIN2, LRRTM3, LTA4H, LYAR, MAPK10, MCM2, MED17, MED28, MGST1, MIER1, MON1B, MPHOSPH10, MPV17, MRPL19, MRPL2, MRPL54, MSMO1, MSS51, MYLK, NAA15, NANOS3, NAP1L1, NASP, NCOA5, NDUFAF6, NET1, NME8, NPC2, NPLOC4, NUP133, PATL1, PC, PCBD2, PIBF1, PIGS, PIK3R2, PLG, PNMT, POLR2F, PPRC1, PRC1, PRKRIP1, PRMT3, PSMA4, PSPC1, QPCT, QTRT1, RAD23B, RBM15, REX1BD, RGMA, RND2, RNF145, RPAIN, RSL1D1, SCARB1, SCFD2, SCYL3, SDSL, SFT2D2, SFXN5, SIN3A, SIPA1L1 (PMID 20438755)
- SLC12A3, SLC4A1, SNAP23, SNRNP25, STBD1, SURF6, SYTL4, TAF8, TAPBPL, THRB, TLCD1, TM6SF1, TMEM177, TOPBP1, TRAIP, TRAPPC13, TRIP12, TRMT6, TUBD1, TWF2, TXNDC12, UBFD1, UGP2, USP16, UTP15, VIL1, VWC2, WDHD1, WDR24, ZFP36, ZNF84, ZP2 (PMID 20438755)
- ABCC8, ACADS, ADH5, ALDOB, ANKRD52A, APOA1, APOA-IV4, APOOB, ARAF, ARCN1B, ASB3, ASH2L, ATAD3B, ATP2A2B, ATP6, ATRXL, BEST1, BOC, BRCA1, CAVIN2, CCDC149B, CCL1, CCNB, CCNE2, CCNT1, CCNT2A, CDH26, CDK5RAP3, CETN2.L, CHT10, CPSASEII, CREG2, CTDNEP1A, CTRC, CTSB, CYP1A, DMRT2, DOLPP1, DTWD2, DUSP1, ELA2, EMC3, ESCO2, F2, FANCG, FBXL14A, FGFR1, FLOT1, FOS, GABRG2, GAD2, GCLC, GGNBP2, GTDC1, HDAC8, HERC2, HERPUD2, HMMR, HOGA1, HSPA14, ITGA2B, KAT5B, KIF7, KYAT1, LDLR, LRBA, MAEA, MAP2K6, MAPK15, MSH6, MSTN, MTA3, MTARC1, MTFR2, MYF5, ORC5, OSBPL7, OXNAD1, P2RX7, PARD6B, PDE12, PER1B, PEX13, PIWIL2, POMT1, PRDX6, PRELP, RAD21B, RAF1, RPL6, RPS8, RRM2, S100A10, SERPINA3K, SERPINC1, SERPING1, SGSM3, SINHCAFL, SLC25A38A, SLC25A43, SLC26A4, SNRNP40, SRRD, ST6GAL1, TEFM, TENT5C, TFB1M, TLCD4B, TMEM144A, TRADD, TRAPPC9, TRMT61A, TXN2, XDH, XKRX, ZDHHC3, ZNF229 (PMID 23041725)
- BMP15, BRP16, C1R, CEP164, COQ2, POLR2B, PSMD1, TACC3, TAMALIN, TOMM20, USP27X, WDR70 (PMID 20584760)
- STAR (PMID 16765462)

Dieldrin results in decreased expression of mRNA:
- 42SP50, ABCC4, ABCE1, ABT1, ACSL4, AGT, ALDH7A1, AMBP, ANAPC7, ANK1, ANXA2A, AP1M2, AP3D1, APTX, ARFGAP2, ASB6, ATE1, ATF1, ATF2, BAG6, BORCS8, C1GALT1C1, CACNB4B, CALR, CCDC174, CDC25B, CGA, CHD4A, CHMP4C, CHT2, CRHBP, CTH1, CTU2, DEGS1, DERL2, DEXI, DHX15, DNAJC3, ECE1, EIF4A1B, EIF4G1, ENTPD7, ESR1, F55A4.7, FANCC, FGF17, FICD, FSHB, FST, FZD8, GAPDH, GFER, GH1, GNRH3, HIBADHB, HSP90B1, HTRA1, IL10RB, INTS10, INTS4, ISM1, KDR, KEAP1, KIF23, LAMA5, LCE1F, LGMN, LHB, LMAN2, LRRC1, LRSAM1, LYSMD1, MAN2B1, MCM6L, MED30, MET, MMADHC, MOS, MPHOSPH6, MRPL23, NATD1, NCCRP1, NCF4, ND2, NPC1, NSD2, NUTF2L, ODC1, ORC4, OSTC, PALS2, PDIA3, PDIA4, PECR, PGD, PLAGL1, POMC, PPP6R3, PRL, PRMT6, PSMA2, PTH2, PYGM, RBM34, RFX1A, RGS18, SAP130A, SAV1, SERPINC1, SLC10A7.L, SLC25A1A, SLC26A11, SLC35E1, SNAI1B, SNRPD1, SOCS9, SULT1ST2, SYNDIG1L, SYNJ2BP, TAF8, TGFB1, TH, TMCO6, TPH2, TPI1, TRAPPC11, TRPC4APA, TSPAN9B, TXNDC16, TYW3, UBA2, UBIAD1, UCP3, UTP14A, UXT, VPS37C, WDFY1, YIF1B, ZC3H14, ZFP36L2, ZP2.2 (PMID 23041725)
- AFF1, AR, CALR3B, CD9A, CD9B, CDK10, CDV3, CEBPD, CERS5, CLIC5, COPB1, CPTP, DDX39B, DUSP1, EED, ENOPH1, EOMES, ESR2B, FTR82, GALE, HDHD5, LIN9, NIPAL3, OXCT1A, PCBP2, PLEKHA1, POLR3H, PPP2R1A, PRMT1, PSMC4, RABGGTB, RAE1, RBPMS2, RHBDL2, RHBG, SAR1A, SDF2L1, SH3BGRL3, SI, SINHCAFL, SLC16A8, SLC44A1, SPTLC1, STK3, STX2, TAX1BP3, TMEM106B, TMEM242, TOB1A, TRAPPC2, TRAPPC6B, TRMU, TRUB1, VAMP8, WIPI2 (PMID 20584760)
- AIMP2, APOE, CDK20, COMTD1, CSNK1E, CUTA, EPHA2, ESR2, LDB1, LRRC3B, MAP2K7, NEIL1, NOL7, NPTX1, PDSS1, PELP1, PUS1, PUS10, RACGAP1, SUFU, TK1, UBXN6 (PMID 20438755)
- CYP1A (PMID 16765462)

Dieldrin affects the expression of mRNA:
- CASP9, CCNY, CSRNP1B, CTSD, LIG1, PTPRO, RPIA, ZP4 (PMID 23041725)
- AR, CYP19A1A, ESR1, ESR2A, ESR2B, NR5A1 (PMID 16707152)

Dieldrin results in decreased expression of protein:
- ACTB, APOE, ATP5F1A, ATP5F1B, CAM, COL1A1, ENO1, HBA1, IARS1, LDHBA, SNAP25 (PMID 20584760)

Dieldrin results in increased expression of protein:
- ACTB, DCTN2, HBA2, MAPT, MBP, PPP3R1, PVALB, STMN1A (PMID 20584760)

Interactions in context:
- [Dieldrin co-treated with Estradiol] results in decreased expression of ADH5 mRNA (PMID 23041725)
- [Dieldrin co-treated with Estradiol] results in decreased expression of AKIRIN1 mRNA (PMID 23041725)
- Estradiol affects the reaction [Dieldrin results in increased expression of ALDOB mRNA] (PMID 23041725)
- [Dieldrin co-treated with Estradiol] results in increased expression of CDK14 mRNA (PMID 23041725)
- [Dieldrin co-treated with Estradiol] results in decreased expression of CENPO mRNA (PMID 23041725)
- Estradiol affects the reaction [Dieldrin results in decreased expression of CGA mRNA] (PMID 23041725)
- [Dieldrin co-treated with Estradiol] results in decreased expression of CTSD mRNA (PMID 23041725)
- [Dieldrin co-treated with Estradiol] results in increased expression of DMBX1 mRNA (PMID 23041725)
- [Dieldrin co-treated with Estradiol] results in decreased expression of EPCAM mRNA (PMID 23041725)
- [Dieldrin co-treated with Estradiol] results in decreased expression of ESPN mRNA (PMID 23041725)
- Estradiol affects the reaction [Dieldrin results in decreased expression of ESR2 mRNA] (PMID 23041725)
- Estradiol promotes the reaction [Dieldrin results in decreased expression of FSHB mRNA] (PMID 23041725)
- Estradiol inhibits the reaction [Dieldrin results in increased expression of GGNBP2 mRNA] (PMID 23041725)
- Estradiol affects the reaction [Dieldrin results in decreased expression of GH1 mRNA] (PMID 23041725)
- [Dieldrin co-treated with Estradiol] results in decreased expression of GNRHR mRNA (PMID 23041725)
- [Dieldrin co-treated with Estradiol] results in decreased expression of HIRIP3 mRNA (PMID 23041725)
- [Dieldrin co-treated with Estradiol] results in increased expression of HPCAL1 mRNA (PMID 23041725)
- [Dieldrin co-treated with Estradiol] results in increased expression of HSD3B1 mRNA (PMID 23041725)
- [Dieldrin co-treated with Estradiol] results in decreased expression of IGF1 mRNA (PMID 23041725)
- [Dieldrin co-treated with Estradiol] results in increased expression of IMMP2L mRNA (PMID 23041725)
- [Dieldrin co-treated with Estradiol] results in decreased expression of LGALS8 mRNA (PMID 23041725)
- Estradiol affects the reaction [Dieldrin results in decreased expression of LHB mRNA] (PMID 23041725)
- [Dieldrin co-treated with Estradiol] results in increased expression of MLLT11 mRNA (PMID 23041725)
- [Dieldrin co-treated with Estradiol] results in decreased expression of MTFR2 mRNA (PMID 23041725)
- Estradiol inhibits the reaction [Dieldrin results in increased expression of MYF5 mRNA] (PMID 23041725)
- [Dieldrin co-treated with Estradiol] results in decreased expression of PIGC mRNA (PMID 23041725)
- [Dieldrin co-treated with Estradiol] results in decreased expression of PIGS mRNA (PMID 23041725)
- [Dieldrin co-treated with Estradiol] results in decreased expression of PITX1 mRNA (PMID 23041725)
- Estradiol affects the reaction [Dieldrin results in decreased expression of POMC mRNA] (PMID 23041725)
- Estradiol affects the reaction [Dieldrin results in decreased expression of PRL mRNA] (PMID 23041725)
- [Dieldrin co-treated with Estradiol] results in decreased expression of QRSL1 mRNA (PMID 23041725)
- [Dieldrin co-treated with Estradiol] results in increased expression of SDF4 mRNA (PMID 23041725)
- [Dieldrin co-treated with Estradiol] results in decreased expression of SKAP1 mRNA (PMID 23041725)
- [Dieldrin co-treated with Estradiol] results in decreased expression of SLC7A8 mRNA (PMID 23041725)
- [Dieldrin co-treated with Estradiol] results in decreased expression of SNAI1B mRNA (PMID 23041725)
- [Dieldrin co-treated with Estradiol] results in decreased expression of TUBGCP2 mRNA (PMID 23041725)
- [Dieldrin co-treated with Estradiol] results in decreased expression of ZC3H7A mRNA (PMID 23041725)
- Estradiol affects the reaction [Dieldrin results in decreased expression of ZFP36L2 mRNA] (PMID 23041725)
